Ectoine biosynthesis in Desulfatibacillum aliphaticivorans

Class: Amine and polyamine biosynthesis

Sub-pathway: L-ectoine from L-aspartate 4-semialdehyde
Step 3 of 3: L-ectoine synthase, gene ectC (Dalk_1172), UniProt B8F9C9, EC 4.2.1.108
  (2S)-4-acetamido-2-aminobutanoate = L-ectoine + H2O [RHEA:17281]
  Evidence for the pathway: by sequence model
